Relations of Homo sapiens TXNRD3 in Comparative Toxicogenomics Database, through Pathway Commons
Gene-to-gene relations here were derived automatically, often by joining two papers through a shared chemical. They need not mean that one gene acts on the other.

TXNRD3 has its expression controlled by TP53 [PMID 15016801].
TXNRD3 is affected by (+)-catechin [PMID 24763279]; 2,3,7,8-tetrachlorodibenzodioxine [PMID 19770486, 23152189]; 5-fluorouracil; CGP 52608 [PMID 28238834]; Copper [PMID 20971185]; FR900359 [PMID 37730182]; acrolein [PMID 32699268]; aflatoxin B1 [PMID 27153756]; all-trans-retinoic acid [PMID 33167477]; alpha-pinene [PMID 32699268]; aristolochic acid A [PMID 33212167]; belinostat [PMID 27188386]; bisphenol A [PMID 29275510, 31601247, 31715268]; cyclosporin A [PMID 20106945]; dicrotophos [PMID 28302478]; leflunomide [PMID 28988120]; malathion [PMID 37047231]; methylarsonous acid [PMID 23487506]; ozone [PMID 32699268]; urethane [PMID 28818685]; valproic acid [PMID 17963808, 23179753, 25979313, 29154799]; volatile organic compound [PMID 32699268]; vorinostat [PMID 27188386].
TXNRD3 is in a complex with RORA.